Reaction class: C1b-C2a:O7a-*:C2b-C2b; C2b-C1b:*-*:C2b+C8y-C2b+C8y
KEGG reaction class RC02844 (atom-type changes at the reaction centre, the different atoms and the matched atoms)

Substrate-product pairs:
* Eugenol / Coniferyl ester
* Eugenol / Coniferyl acetate
* Chavicol / Coumaryl acetate

Reactions:
* Eugenol + Carboxylate + NADP+ <=> Coniferyl ester + NADPH + H+ (R09930)
* Coniferyl acetate + NADPH + H+ <=> Eugenol + NADP+ + Acetate (R10248)
* Coumaryl acetate + NADPH + H+ <=> Chavicol + NADP+ + Acetate (R10249)

Pathways:
* Phenylpropanoid biosynthesis (rn00940)
* Biosynthesis of secondary metabolites (rn01110)

Orthologs:
* eugenol synthase [EC:1.1.1.318] (K17055)
